Candidate Homo sapiens genes, from OCR of the figure and alias matching: CD14, ENPP1, CGAS, SLC46A2

Caption: Following activation, cyclic GMP–AMP synthase (cGAS) produces 2′,3′-cyclic GMP–AMP (cGAMP), which binds to stimulator of interferon genes (STING) within cells. The fate of intracellular cGAMP depends on its rate of synthesis, the cell type in which it is produced and the biological context. Excess cGAMP is transported out of cells and is hydrolysed by membrane-bound or soluble ectonucleotide pyrophosphatase phosphodiesterase 1 (ENPP1) to yield AMP and GMP in the extracellular space,. When production and export of cGAMP exceeds the catabolic capacity of ENPP1, cGAMP is imported into adjacent or distal cells through specific transporters, some of which can mediate bidirectional transport (LRRC8). The best-studied transporter in vascular endothelial cells is the volume-regulated anion (VRAC) channel LRRC8A:C heteromer, whereas the solute carrier SLC19A1 is functional in human cell lines and peripheral blood mononuclear cells, and SLC46A2 is active in CD14+ monocytes and pro-inflammatory macrophages,–. In tumours, cGAMP can be transported between adjoining cells through gap junctions (for example, connexins 43 and 45),,, which can be blocked by the compounds shown. Several chemical compounds can block ENPP1 and cGAMP import as indicated. Sphingosine 1-phosphate can activate LRRC8 to potentiate cGAMP transport.
Paper: Role of the cGAS–STING pathway in systemic and organ-specific diseases. Sladjana Skopelja-Gardner, et al. Nat Rev Nephrol. 2022;18(9):558-572. PMC9214686, F4
Pathway figure: Transport and metabolism of cGAMP
